MNXR192733: reaction in the MetaNetX namespace

Reaction: UDP-2-acetamido-2,6-dideoxy-beta-L-mannose (MNXM1100476) + NADP(+) (MNXM5) = UDP-2-acetamido-2,6-dideoxy-beta-L-lyxo-hex-4-ulose (MNXM1100712) + 3 H(+) (MNXM1) + NADPH (MNXM738702)
Mass and charge balanced.
Compounds:
- UDP-2-acetamido-2,6-dideoxy-beta-L-mannose (MNXM1100476; keggC:C22259), C17H27N3O16P2, charge 0, SMILES CC(=O)N[C@H]1[C@@H](OP(=O)(O)OP(=O)(O)OC[C@H]2O[C@@H](N3C=CC(=O)NC3=O)[C@H](O)[C@@H]2O)O[C@@H](C)[C@H](O)[C@H]1O
- NADP(+) (MNXM5; chebi:58349), C21H25N7O17P3, charge -3, SMILES NC(=O)C1=CC=C[N+]([C@@H]2O[C@H](COP(=O)([O-])OP(=O)([O-])OC[C@H]3O[C@@H](N4C=NC5=C4N=CN=C5N)[C@H](OP(=O)([O-])[O-])[C@@H]3O)[C@@H](O)[C@H]2O)=C1
- UDP-2-acetamido-2,6-dideoxy-beta-L-lyxo-hex-4-ulose (MNXM1100712; chebi:62377), C17H23N3O16P2, charge -2, SMILES CC(=O)N[C@H]1[C@@H](OP(=O)([O-])OP(=O)([O-])OC[C@H]2O[C@@H](N3C=CC(=O)NC3=O)[C@H](O)[C@@H]2O)O[C@@H](C)C(=O)[C@H]1O
- H(+) (MNXM1; mnx:PROTON), H, charge 1, SMILES [H+]
- NADPH (MNXM738702; chebi:57783), C21H26N7O17P3, charge -4, SMILES NC(=O)C1=CN([C@@H]2O[C@H](COP(=O)([O-])OP(=O)([O-])OC[C@H]3O[C@@H](N4C=NC5=C4N=CN=C5N)[C@H](OP(=O)([O-])[O-])[C@@H]3O)[C@@H](O)[C@H]2O)C=CC1
EC numbers: 1.1.1.-

The same reaction in each source database:
- KEGG R12604: UDP-2-acetamido-2,6-dideoxy-beta-L-lyxo-4-hexulose + NADPH + H+ <=> UDP-2-acetamido-2,6-dideoxy-beta-L-mannose + NADP+
